MNXR171982: reaction in the MetaNetX namespace

Reaction: (2E,6E,10E)-geranylgeraniol (MNXM1101171) + GTP (MNXM1103553) = GDP (MNXM1103285) + H(+) (MNXM1) + (2E,6E,10E)-geranylgeranyl phosphate (MNXM8272)
Mass and charge balanced.
Compounds:
- (2E,6E,10E)-geranylgeraniol (MNXM1101171; chebi:46762), C20H34O, charge 0, SMILES CC(C)=CCC/C(C)=C/CC/C(C)=C/CC/C(C)=C/CO
- GTP (MNXM1103553; chebi:37565), C10H12N5O14P3, charge -4, SMILES NC1=NC2=C(N=CN2[C@@H]2O[C@H](COP(=O)([O-])OP(=O)([O-])OP(=O)([O-])[O-])[C@@H](O)[C@H]2O)C(=O)N1
- GDP (MNXM1103285; chebi:58189), C10H12N5O11P2, charge -3, SMILES NC1=NC2=C(N=CN2[C@@H]2O[C@H](COP(=O)([O-])OP(=O)([O-])[O-])[C@@H](O)[C@H]2O)C(=O)N1
- H(+) (MNXM1; mnx:PROTON), H, charge 1, SMILES [H+]
- (2E,6E,10E)-geranylgeranyl phosphate (MNXM8272; chebi:144936), C20H33O4P, charge -2, SMILES CC(C)=CCC/C(C)=C/CC/C(C)=C/CC/C(C)=C/COP(=O)([O-])[O-]

The same reaction in each source database:
- Rhea 63460: (2E,6E,10E)-geranylgeraniol + GTP = (2E,6E,10E)-geranylgeranyl phosphate + GDP + H(+)
